DPEP1 (Homo sapiens): relations recorded in HumanCyc
Pathway Commons derived these pairs by rule from the database's reactions. Any PMIDs belong to those reactions, and may not test the pair.

DPEP1 catalyses a step that precedes the step catalysed by ALAS1 [PMID 2095458, 6293969]; ALAS2 [PMID 2095458, 6293969]; BAAT [PMID 964683, 4074331, 6293969, 11980911]; GARS1 [PMID 6293969]; GART [PMID 2183217, 6293969]; GATM [PMID 964683, 3800397, 4074331, 6293969, 8547310]; GCAT [PMID 6293969]; GLYAT [PMID 6293969]; GLYATL1 [PMID 6293969]; GLYATL2 [PMID 6293969]; GNMT [PMID 964683, 4074331, 6293969, 10843803, 11810299]; GSS [PMID 447639, 964683, 4074331, 6293969, 7646467]; SHMT1 [PMID 964683, 4074331, 6293969, 8505317, 8611185, 9038835]; SHMT2 [PMID 6293969, 8999870]; SLC32A1 [PMID 964683, 4074331, 6293969, 12750892, 15383652].